a (2E)-2-methyl-2-enoyl-CoA (cpd44044) in ModelSEED biochemistry

formula C26H37N7O17P3RS, charge -4; SMILES *C/C=C(\C)C(=O)SCCNC(=O)CCNC(=O)[C@H](O)C(C)(C)COP(=O)([O-])OP(=O)([O-])OC[C@H]1O[C@@H](n2cnc3c(N)ncnc32)[C@H](O)[C@@H]1OP(=O)([O-])[O-]

MetaCyc 2-Methyl-2E-enoyl-CoA

Formed in:
- Multi-methyl-branched acyl-CoA + ETF-Oxidized <=> ETF-Reduced + a (2E)-2-methyl-2-enoyl-CoA (rxn59095)
- a (3S)-3-hydroxy-2-methylacyl-CoA <=> H2O + a (2E)-2-methyl-2-enoyl-CoA (rxn59993)